Pathway figure: Lipid metabolism pathway
Paper: Transcriptome analysis of perforated small cocoon from Bombyx mori mutants. Keyi Zhou, et al. Sci Rep. 2026;16(NA). PMC12914014, F9

Caption: Schematic diagram of lipid metabolism pathway. (A) Schematic diagram of fatty acid synthesis pathway involved in fatty acid synthase. In the figure, FASN enzymes are required to act on green parts and arrows; (B) Schematic diagram of unsaturated fatty acid production involving acyl-CoA desaturase. A gene with a green background indicates it is down-regulated, and a gene with a red background indicates it is up-regulated
